atractylenolide I
Homo sapiens, Comparative Toxicogenomics Database, MeSH C424804

Atractylenolide I results in increased activity of protein:
- NR1H4 (PMID 36542898)

Atractylenolide I results in increased expression of mRNA:
- NR1H4 (PMID 36542898)

Interactions in context:
- atractylenolide I inhibits the reaction [1-Methyl-4-phenylpyridinium results in increased expression of BAX mRNA] (PMID 28481321)
- atractylenolide I inhibits the reaction [1-Methyl-4-phenylpyridinium results in decreased expression of BCL2 mRNA] (PMID 28481321)
- atractylenolide I inhibits the reaction [1-Methyl-4-phenylpyridinium results in increased expression of CASP3 protein] (PMID 28481321)
- atractylenolide I inhibits the reaction [1-Methyl-4-phenylpyridinium results in decreased expression of HMOX1 mRNA] (PMID 28481321)
- atractylenolide I inhibits the reaction [1-Methyl-4-phenylpyridinium results in decreased expression of HMOX1 protein] (PMID 28481321)
- atractylenolide I inhibits the reaction [IL1B protein results in increased expression of MMP13] (PMID 21347999)
- atractylenolide I inhibits the reaction [1-Methyl-4-phenylpyridinium results in increased expression of PARP1 protein modified form] (PMID 28481321)
- atractylenolide I inhibits the reaction [1-Methyl-4-phenylpyridinium results in increased expression of TP53 protein] (PMID 28481321)

Effects on cell and tissue processes:
- [astragaloside A co-treated with atractylenolide I co-treated with Rifampin co-treated with coumarin] results in decreased cellular metabolic process, in Hep G2 Cells (PMID 35354423)
- [astragaloside A co-treated with atractylenolide I co-treated with Rifampin] results in decreased cellular metabolic process, in Hep G2 Cells (PMID 35354423)
- [atractylenolide I co-treated with coumarin co-treated with Rifampin] results in decreased cellular metabolic process, in Hep G2 Cells (PMID 35354423)
- [atractylenolide I co-treated with coumarin] results in decreased cellular metabolic process, in Hep G2 Cells (PMID 35354423)
- atractylenolide I inhibits the reaction [1-Methyl-4-phenylpyridinium results in increased negative regulation of cell population proliferation], in Dopaminergic Neurons, Cell Line, Tumor (PMID 28481321)
- zinc protoporphyrin inhibits the reaction [atractylenolide I inhibits the reaction [1-Methyl-4-phenylpyridinium results in increased negative regulation of cell population proliferation]], in Dopaminergic Neurons, Cell Line, Tumor (PMID 28481321)
- atractylenolide I inhibits the reaction [1-Methyl-4-phenylpyridinium results in increased positive regulation of release of cytochrome c from mitochondria], in Dopaminergic Neurons, Cell Line, Tumor (PMID 28481321)
